Drug: Retifanlimab (USAN)
KEGG drug D11827
Also called: Retifanlimab (genetical recombination) (JAN); Retifanlimab-dlwr; Zynyz (TN)

## Properties
Formula: C6456H9934N1702O2032S46
Exact mass: 145289.3476
Mol weight: 145379.21
Type: Peptide Monoclonal antibody
Sequence: (Heavy chain) QVQLVQSGAE VKKPGASVKV SCKASGYSFT SYWMNWVRQA PGQGLEWIGV IHPSDSETWL DQKFKDRVTI TVDKSTSTAY MELSSLRSED TAVYYCAREH YGTSPFAYWG QGTLVTVSSA STKGPSVFPL APCSRSTSES TAALGCLVKD YFPEPVTVSW NSGALTSGVH TFPAVLQSSG LYSLSSVVTV PSSSLGTKTY TCNVDHKPSN TKVDKRVESK YGPPCPPCPA PEFLGGPSVF LFPPKPKDTL MISRTPEVTC VVVDVSQEDP EVQFNWYVDG VEVHNAKTKP REEQFNSTYR VVSVLTVLHQ DWLNGKEYKC KVSNKGLPSS IEKTISKAKG QPREPQVYTL PPSQEEMTKN QVSLTCLVKG FYPSDIAVEW ESNGQPENNY KTTPPVLDSD GSFFLYSRLT VDKSRWQEGN VFSCSVMHEA LHNHYTQKSL SLSLG (Light chain) EIVLTQSPAT LSLSPGERAT LSCRASESVD NYGMSFMNWF QQKPGQPPKL LIHAASNQGS GVPSRFSGSG SGTDFTLTIS SLEPEDFAVY FCQQSKEVPY TFGGGTKVEI KRTVAAPSVF IFPPSDEQLK SGTASVVCLL NNFYPREAKV QWKVDNALQS GNSQESVTEQ DSKDSTYSLS STLTLSKADY EKHKVYACEV THQGLSSPVT KSFNRGEC (Disulfide bridge: H22-H96, H133-L218, H146-H202, H225-H'225, H228-H'228, H260-H320, H366-H424, H'22-H'96, H'133-L'218, H'146-H'202, H'260-H'320, H'366-H'424, L23-L92, L138-L198, L'23-L'92, L'138-L'198)

## Efficacy
Antineoplastic, Immune checkpoint inhibitor, Anti-PD-1 antibody

## Diseases
Squamous cell carcinoma of the anal canal
Merkel cell carcinoma

## Targets
PDCD1 (PD1, CD279)

## Pathways of the targets
Cell adhesion molecule (CAM) interaction (hsa04514)
T cell receptor signaling pathway (hsa04660)
PD-L1 expression and PD-1 checkpoint pathway in cancer (hsa05235)

## Class
Antineoplastic
DG02938  Immune checkpoint inhibitor

## Classification
Anatomical Therapeutic Chemical (ATC) classification > L ANTINEOPLASTIC AND IMMUNOMODULATING AGENTS > L01 ANTINEOPLASTIC AGENTS > L01F MONOCLONAL ANTIBODIES AND ANTIBODY DRUG CONJUGATES > L01FF PD-1/PD-L1 (Programmed cell death protein 1/death ligand 1) inhibitors > L01FF10 Retifanlimab
USP drug classification > Antineoplastics > Monoclonal Antibody/Antibody-Drug Conjugate > Anti-PD1/PDL1 Antibodies > Retifanlimab
Therapeutic category of drugs in Japan > 4  Agents affecting cellular function > 42  Antineoplastics > 429  Miscellaneous > 4291  Other Antitumors
Drug groups > Antineoplastic > DG02938  Immune checkpoint inhibitor
Drug classes > Antineoplastic > DG02938  Immune checkpoint inhibitor
Target-based classification of drugs > Cell surface molecules and ligands > Other cell surface molecules > Immune checkpoints > PDCD1 (PD1, CD279)
New drug approvals in the USA [br08319.html] > New molecular entities and new therapeutic biological products
New drug approvals in Europe [br08329.html] > European public assessment reports (EPAR) authorised medicine
New drug approvals in Japan [br08318.html] > Drugs with new active ingredients
New drug approvals in the USA, Europe and Japan [br08328.html] > Approval dates by FDA, EMA and PMDA

## Comment
Therapeutic category: 4291
ATC code: L01FF10
Product: D11827<JP/US>

## Cross-references
PubChem: 405226692
